NAD Metabolism in Plasmodium vivax Sal-1
Subsystem of iAM_Pv461, a genome-scale metabolic model of Plasmodium vivax Sal-1. It holds 3 reactions and 2 genes.
The model file names no subsystems; reactions are grouped by the subsystem or pathway that their identifiers have in BiGG, VMH, KEGG or MetaCyc, so a group may be only a fragment of its pathway.

- ATP + Deamino-NAD+ + L-Glutamine + H2O → AMP + L-Glutamate + H+ + NAD+ + Diphosphate in the cytosol. Nicotinate-mononucleotide adenylyltransferase (EC 6.3.5.1), encoded by PVX_099765.
- H+ + Nicotinamide + 5-Phospho-alpha-D-ribose 1-diphosphate → NMN + Diphosphate in the cytosol. NMN synthetase (EC 2.4.2.12), no gene assigned.
- H+ [cytosol] + NADH [mitochondria] + NADP+ [mitochondria] ⇌ H+ [mitochondria] + NAD+ [mitochondria] + NADPH [mitochondria]. NAD(P) transhydrogenase (EC 1.6.1.5, 1.6.1.2), encoded by PVX_117805.